Curated chemical-gene interactions, Comparative Toxicogenomics Database
Organism: Mus musculus

Interactions in context:
- ABCC2 protein affects the reaction [the compound affects the export of Methotrexate] (PMID 22095822)
- the compound inhibits the reaction [Diethylnitrosamine results in increased expression of AFP protein] (PMID 29859236)
- the compound inhibits the reaction [Diethylnitrosamine results in increased expression of CCND1 mRNA] (PMID 29859236)
- the compound inhibits the reaction [Diethylnitrosamine results in increased activity of GPT protein] (PMID 29859236)
- the compound inhibits the reaction [Diethylnitrosamine results in increased expression of MMP2 protein] (PMID 29859236)
- the compound inhibits the reaction [Diethylnitrosamine results in decreased expression of NFKB1 protein] (PMID 29859236)
- the compound inhibits the reaction [Diethylnitrosamine results in increased phosphorylation of RELA protein] (PMID 29859236)
- the compound inhibits the reaction [Diethylnitrosamine results in increased expression of TGFB1 protein] (PMID 29859236)
- the compound inhibits the reaction [Diethylnitrosamine results in increased expression of TNF protein] (PMID 29859236)
- the compound inhibits the reaction [Diethylnitrosamine results in increased expression of VEGFA protein] (PMID 29859236)

Compound: Fosinopril (MeSH D017328)
